Organism: Mus musculus
Source: CellChatDB v2

Ligand -> receptor pairs (+ joins subunits):
1. Lta -> Tnfrsf1a (secreted signaling; KEGG: mmu04060)
2. Lta -> Tnfrsf1b (secreted signaling; KEGG: mmu04060)
3. Lta -> Tnfrsf14 (secreted signaling; KEGG: mmu04060)
4. Lta+Ltb -> Ltbr (secreted signaling; PMID 24248355)

Ligand-side genes: Lta (Lymphotoxin-alpha); Ltb (Lymphotoxin-beta)
Receptor genes: Ltbr (Tumor necrosis factor receptor superfamily member 3); Tnfrsf14 (Tumor necrosis factor receptor superfamily member 14); Tnfrsf1a (Tumor necrosis factor receptor superfamily member 1A); Tnfrsf1b (Tumor necrosis factor receptor superfamily member 1B)

Signalling family: LT signalling